S1P Increases VEGF Production in Osteoblasts and Facilitates Endothelial Progenitor Cell Angiogenesis by Inhibiting miR-16-5p Expression via the c-Src/FAK Signaling Pathway in Rheumatoid Arthritis
S1P Increases VEGF Production in Osteoblasts and Facilitates Endothelial Progenitor Cell Angiogenesis by Inhibiting miR-16-5p Expression via the c-Src/FAK Signaling Pathway in Rheumatoid Arthritis. Chien-Chung Huang, et al. Cells. 2021 Aug;10(8):2168. PMC8393529, F8

Schematic diagram summarizes the mechanisms of S1P-induced EPC angiogenesis during RA pathogenesis. S1P induces VEGF expression in osteoblasts by suppressing miR-16-5p expression via the S1P1 and S1P3 receptors, and the c-Src and FAK signaling pathways, and promotes EPC angiogenesis in RA.

Possible Homo sapiens genes, matched automatically to the figure's text: MBTPS1, S1PR1, PTK2, VEGFA, VEGFB, VEGFC, VEGFD, PGF, SRC, FGR, FYN, YES1, S1PR3
